MNXR111167: R07546

Reaction: 1'-hydroxy-gamma-carotene = 1'-Hydroxy-gamma-carotene glucoside
Not balanced or not checked.

The same reaction in each source database:
- KEGG R07546: 1'-Hydroxy-gamma-carotene <=> 1'-Hydroxy-gamma-carotene glucoside
- ModelSEED rxn07377 (R07546): 1'-Hydroxy-gamma-carotene = 1'-Hydroxy-gamma-carotene glucoside
